Organism: Homo sapiens

Regulation collected from pathway and interaction resources:
Binding partners, no direction known: SMAD9 [HPRD, SPIKE; PMID 15231748]; UBC [DIP, HINT; PMID 17597759, 22427669, 27182664]; UBD [HINT, Lit-BM-17; PMID 20975683, 22427669]; UBE2D2 [BioGRID, HINT; PMID 17580310, 17597759, 19250909, 28134249, 29643511, 36758106]; UBE2Z [BioGRID, HINT, Lit-BM-17; PMID 24528925, 35970836, 17597759, 19250909, 20975683, 22427669, 27569286, 31575873, 36758106]

Intercellular roles and location: intracellular, transmembrane

Target: UBA6
Identifier: A0AVT1
Protein name: Ubiquitin-like modifier-activating enzyme 6